# Prochlorococcus phage phycoerythrobilin synthase
KEGG ortholog K21796
Symbol: pebS
EC: 1.3.7.6

## Reactions catalysed
* (3Z)-Phycoerythrobilin + 2 Oxidized ferredoxin <=> Biliverdin + 2 Reduced ferredoxin (R09491)

## Pathways
* Porphyrin metabolism (map00860)
* Biosynthesis of secondary metabolites (map01110)

## Functional classification
* KEGG Orthology (KO) > Brite Hierarchies > Viral protein families > Viral proteins
* Enzymes > 1. Oxidoreductases > 1.3  Acting on the CH-CH group of donors > 1.3.7  With an iron-sulfur protein as acceptor > 1.3.7.6  phycoerythrobilin synthase
* Viral proteins > dsDNA viruses (phages) > Other phage

## References
* Sullivan MB et al. Three Prochlorococcus cyanophage genomes: signature features and ecological interpretations. PLoS Biol 3:e144 (2005) doi:10.1371/journal.pbio.0030144
* Dammeyer T et al. Efficient phage-mediated pigment biosynthesis in oceanic cyanobacteria. Curr Biol 18:442-8 (2008) doi:10.1016/j.cub.2008.02.067
